L-Hydroxyproline (cpd00747) in ModelSEED biochemistry

formula C5H9NO3, charge 0, mass 130.0; SMILES O=C([O-])[C@@H]1C[C@H](O)C[NH2+]1; InChIKey PMMYEEVYMWASQN-IMJSIDKUSA-N

Synonyms: (2S,4S)-4-hydroxypyrrolidinium-2-carboxylate; 4-Hydroxy-L-proline; cis-4-hydroxy-L-proline; cis-4-hydroxyproline; cis-L-4-hydroxy-proline; cis-L-4-hydroxyproline; cis-hydroxy-L-proline; cis-oxyproline

KEGG C01015, C03441; MetaCyc CPD-15178; ChEBI 63727

Formed in:
- O2 + 2-Oxoglutarate + L-Proline => CO2 + Succinate + L-Hydroxyproline (rxn46612, EC 1.14.11.56)
Consumed in:
- NAD + L-Hydroxyproline <=> NADH + 2 H+ + 4-Oxoproline (rxn04944, EC 1.1.1.104)
- NADP + L-Hydroxyproline <=> NADPH + 2 H+ + Delta(1)-pyrroline-(4S)-hydroxy-2-carboxylate (rxn52492)